Enzyme: hepsin
EC 3.4.21.106
Class: Hydrolases > Acting on peptide bonds (peptidases) > Serine endopeptidases

[Reaction]
Cleavage after basic amino-acid residues, with Arg strongly preferred to Lys

[Comment]
This type-II membrane-associated serine peptidase has been implicated in cell growth and development [1,3]. The enzyme has been shown to activate blood coagulation factor VII by cleavage of the Arg152!Ile153 peptide bound in BHK cells, thus indicating a possible role in the initiation of blood coagulation [2]. There is no cleavage after aromatic or aliphatic residues [1]. The occupancy of the S2 site is an absolute requirement for catalysis and a basic residue at that site is preferred to an aliphatic residue. The nature of the residue at S3 also affects hydrolysis, with Gln being much more favourable than Ala [1]. Belongs in peptidase family S1A.

[Orthologs]
hepsin (HPN, K08665): human HPN

[History]
EC 3.4.21.106 created 2006

[References]
Zhukov A et al. Purification and characterization of hepsin from rat liver microsomes. Biochim Biophys Acta 1337:85-95 (1997) PMID:9003440
Kazama Y et al. Hepsin, a putative membrane-associated serine protease, activates human factor VII and initiates a pathway of blood coagulation on the cell surface leading to thrombin formation. J Biol Chem 270:66-72 (1995) PMID:7814421
Torres-Rosado A et al. Hepsin, a putative cell-surface serine protease, is required for mammalian cell growth. Proc Natl Acad Sci U S A 90:7181-5 (1993) PMID:8346233
